Butyrate targeting pyruvate kinase M2 and metabolic reprogramming in colon cancer cells
Butyrate Suppresses the Proliferation of Colorectal Cancer Cells via Targeting Pyruvate Kinase M2 and Metabolic Reprogramming  . Qingran Li, et al. Mol Cell Proteomics. 2018 Aug;17(8):1531-1545. PMC6072541, F7

A schematic mechanism of how butyrate suppresses the proliferation of colon cancer cells via targeting pyruvate kinase M2 and metabolic reprogramming. PKM2 exists dominantly in its inactive dimeric form in normal HCT116 cells. It thus favors aerobic glycolysis, characterized by pronounced accumulation of lactate but a repressed TCA cycle and oxidative phosphorylation to support rapid cell growth. In contrast, the butyrate treatment dephosphorylates PKM2 while promoting the formation of tetrameric PKM2, enhancing the kinase activity of PKM2. Accordingly, we found that HCT116 cells significantly decrease the level of lactate while pronouncedly increasing the abundance of pyruvate. Concomitantly, metabolic profiles that represent a metabolic shift from anabolic processes (such as building block preparation and glycolysis, which are essential for tumor cell proliferation) to oxidative phosphorylation and energy production are observed, which explains the hampered nucleotide synthesis pathway and consequently inhibited proliferation induced by butyrate treatment.
